Major immune cell checkpoints and associated signaling pathways
Immune Checkpoints: Novel Therapeutic Targets to Attenuate Sepsis-Induced Immunosuppression. Margaret A. McBride, et al. Front Immunol. 2020;11:624272. PMC7886986, F1

Overview of the major immune cell checkpoints and associated signaling pathways. Antigen presentation via MHC on APCs to the TCR complex on T cells executes activation of T cells via Zap70 and ERK/MAPK signaling pathways. Ligation of CD28 on T cells with CD80/86 on APCs provides co-stimulatory signals. PD-1/PD-L and CTLA-4 signaling impair T cell activation via inhibition of the AKT signaling pathway. PD-1signaling involves SHP mediated inhibition of Zap20 and PI3K/AKT signaling pathway, whereas CTLA-4 directly inhibits the AKT pathway via recruiting PP2A. 2B4, TIM3, BTLA, and LAG-3 also inhibit T cell activation through interaction with their associated ligands on APCs. Ox40-Ox40L serves as a co-stimulatory signal for T cells via PI3K/AKT and NFkB pathways. Red lines represent inhibitory signals while green represents stimulatory signals. ITSM, ITIM, KIEELE represent specific intracellular domains of the immune checkpoints which mediate their intracellular signaling APC, antigen presenting cell; HVEM, herpes virus entry mediator; MHC, Major histocompatibility complex; BTLA, B and T lymphocyte attenuator; TIM3, T cell membrane protein-3; LAG-3, Lymphocyte activation-gene-3; TCR, T cell receptor; PD-1, Programmed death-1; CTLA4, Cytotoxic T lymphocyte antigen-4; ITSM, Immunoreceptor Tyrosine-based Motif; ZAP70, Zeta Chain of T Cell Receptor Associated Protein Kinase 70; PI3K, Phosphoinositide 3 kinase; ITIM, immunoreceptor tyrosine-based inhibition motif; SHP, Src homology region 2 domain-containing phosphatase; PP2A, protein phosphatase 2A; TRAF, TNF receptor associated factor; ERK, Extracellular signal-regulated kinase; MAPK, mitogen activated protein kinase; AKT, protein kinase B.

Automatic matches of the figure's words to Homo sapiens gene names (unchecked): APC, CD48, BTLA, LAG3, ZAP70, CD28, CD80, CD86, TRAF2, TRAF6, TRAF5
Automatic matches of the figure's words to Mus musculus gene names (unchecked): Apc, Cd48, Btla, Apk, Zap70, Cd28, Cd80, Cd86, Traf2, Traf6, Traf5
